Organism: Homo sapiens

Regulation collected from pathway and interaction resources:
- EPHB2 (Ephrin type-B receptor 2) activates (majority of sources) or inhibits [this gene product] [HPRD, PhosphoPoint, SIGNOR, SignaLink3, Wang; PMID 15821731, 23331499]
- AP2A2+AP2B1+AP2M1+AP2S1 complex activates [this gene product] [SIGNOR; PMID 15496985]
- CDK5 (Cyclin-dependent kinase 5) inhibits (majority of sources) or activates [this gene product] [HPRD, PhosphoPoint, SIGNOR, Wang; PMID 14704270]
- PAK4 (Serine/threonine-protein kinase PAK 4) activates [this gene product] [SIGNOR; PMID 22371566]
- PAK5 (Serine/threonine-protein kinase PAK 5) activates [this gene product] [SIGNOR; PMID 22371566]
- PAK6 (Serine/threonine-protein kinase PAK 6) activates [this gene product] [SIGNOR; PMID 22371566]
- PPP3CA (Protein phosphatase 3 catalytic subunit alpha) activates [this gene product] [HPRD, Wang; PMID 14704270]
- Signalling regulators without a cited paper, each activates [this gene product]: EFNB1, EFNB2, EFNB3, PPP3CB, PPP3CC [Wang]
- Signalling regulators without a cited paper, each acts on [this gene product]: TNK2 [PhosphoPoint]
- AR (Androgen receptor) regulates transcription of [this gene product] [HTRIdb; PMID 20610535]
- Binding partners, no direction known: AMPH [BioGRID, DOMINO, HINT, HPRD, IntAct, LMPID, Lit-BM-17, SPIKE; PMID 10542231, 9341169, 14704270]; CD2BP2 [DOMINO, SPIKE; PMID 15105431]; GRB2 [HINT, HPRD; PMID 21706016, 33961781, 11292345, 7982917, 9388224]; ITSN1 [HINT, HPRD; PMID 18539136, 35914814, 10373452]; LRRK2 [BioGRID, HINT; PMID 27794539, 29054882]; NCK1 [DOMINO, SPIKE; PMID 16137687]; PACSIN1 [HINT, HPRD; PMID 11082044, 11292345]; SH3GL1 [HPRD, LMPID; PMID 10764144, 9238017, 10542231, 9341169]; SH3GL2 [DOMINO, HINT, HPRD, LMPID, Lit-BM-17, SPIKE; PMID 11292345, 10542231, 9238017, 9341169, 16713569]; SH3GL3 [HPRD, LMPID, SPIKE; PMID 10764144, 9238017, 10542231, 9341169, 16713569]; SH3KBP1 [HPRD, Lit-BM-17; PMID 12829691]; SNX9 [DOMINO, HINT, IntAct, Lit-BM-17, SPIKE; PMID 16137687, 33961781]; SORBS2 [DOMINO, HINT, HPRD, Lit-BM-17, SPIKE; PMID 11292345, 35914814]

Intercellular roles and location: intracellular, receptor, transmembrane
SignaLink pathways: Receptor tyrosine kinase

Target: SYNJ1
Identifier: O43426
Protein name: Polyphosphatidylinositol phosphatase SYNJ1